Pathway figure: Critical roles of the CuB site in efficient proton pumping as revealed by crystal structures of mammalian cytochrome c oxidase catalytic intermediates
Paper: Critical roles of the CuB site in efficient proton pumping as revealed by crystal structures of mammalian cytochrome c oxidase catalytic intermediates. Atsuhiro Shimada, et al. J Biol Chem. 2021 Sep;297(3):100967. PMC8390519, F10

Caption: A schematic representation of the catalytic cycle of bovine CcO based on the X-ray structures of the catalytic intermediate forms of bovine CcO. The O2 reduction site includes Fea3, CuB and Tyr244OH group. When the R-form is attained (A), the Fea32+ receives O2 to yield the A-form providing a weak interaction between CuB1+ and the bound O2, which is displayed by the absence of any line between CuB1+ and the O2 (B). The present OxyMb-type structure supports the weak interaction between O2 and CuB1+ in the A-form, which has been proposed by resonance Raman and X-ray structural analyses (, , ). The A-form is relaxed into the P-form in which the bound O2 has been completely reduced, giving Fea34+ = O2−, CuB2+-OH−, and Tyr244 radical with a hydrogen-bonded water (the interstitial water) (C). During the P→F transition, the Tyr244 radical is transformed to Tyr244OH by a proton-coupled electron transfer. The red arrow in (C) marks the substrate proton transfer pathway from D-pathway to the Tyr244 radical through the OH− group at the CuB2+, the O2− at the Fea34+, and the interstitial water. (The bent structure of HisN-Fea34+ = O2− of the P-form () is illustrated schematically in C.) The second proton-coupled electron transfer to Fea34+ = O2− of the F-form from the D-pathway via the OH− group, as illustrated by a red arrow in (D), forms the O-form (E). The low-barrier hydrogen bonds between Fea34+ = O2− and CuB2+-OH− in both the P- and F-forms are shown by thick dotted lines in C and D. The unusually long distance between CuB2+ and OH− is illustrated by deleting any lines between them (E). In the O to E transition (E to F), the substrate protons are transferred from K-pathway to the OH− group near the CuB2+ through the interstitial water and the OH− group at the Fea33+ (E), giving CuB1+-H2O (F) as illustrated by red arrows (E). In the O- and E-forms, normal hydrogen bonds are detectable between the two oxygen atoms as illustrated by thin dotted lines (E and F). The forth proton-coupled electron transfer through K-pathway and the interstitial water illustrated by a red arrow (F) regenerates the R-form (A), releasing two water molecules. The interstitial water molecules, hydrogen-bonded to Tyr244, in C–F could be transferred reversibly from a storage site near the O2-reduction site, not from the bulk water phase.
